EC 1.13.11.33: arachidonate 15-lipoxygenase (BRENDA) (part 8 of 9)
Reaction: arachidonate + O2 = (5Z,8Z,11Z,13E)-(15S)-15-hydroperoxyicosa-5,8,11,13-tetraenoate

Tirapegui, C.; Acevedo-Fuentes, W.; Dahech, P.; Torrent, C.; Barrias, P.; Rojas-Poblete, M.; Mascayano, C. Easy and rapid preparation of benzoylhydrazides and their diazene derivatives as inhibitors of 15-lipoxygenase (2017), Bioorg. Med. Chem. Lett., 27, 1649-1653 .
Organisms: Homo sapiens
Protein: ALOX15 (P16050)
Natural substrates and products: arachidonate + O2 -> (5Z,8Z,11Z,13E)-(15S)-15-hydroperoxyicosa-5,8,11,13-tetraenoate (best substrate)
Inhibitors (-): 4-(2-benzoylhydrazinyl)benzene-1-sulfonamide (10% inhibition); 4-[(E)-benzoyldiazenyl]benzene-1-sulfonamide; 4-[(E)-benzoyldiazenyl]benzonitrile (80% inhibition, competitive); synthesis and evaluation of benzoylhydrazides and their diazene derivatives as inhibitors of 15-lipoxygenase, overview; N'-(4-bromophenyl)benzohydrazide (28% inhibition); N'-(4-cyanophenyl)benzohydrazide (9% inhibition); N'-(4-methoxyphenyl)benzohydrazide (73% inhibition); N'-(4-methylphenyl)benzohydrazide (93% inhibition, competitive); N'-(4-nitrophenyl)benzohydrazide (17% inhibition); N'-phenylbenzohydrazide (33% inhibition); phenyl[(E)-phenyldiazenyl]methanone (87% inhibition); [(E)-(4-bromophenyl)diazenyl](phenyl)methanone (44% inhibition); [(E)-(4-methoxyphenyl)diazenyl](phenyl)methanone (19% inhibition); [(E)-(4-methylphenyl)diazenyl](phenyl)methanone (44% inhibition); [(E)-(4-nitrophenyl)diazenyl](phenyl)methanone (34% inhibition)
Ki: 0.00081 mM for N'-(4-methylphenyl)benzohydrazide (pH and temperature not specified in the publication); 0.00398 mM for 4-[(E)-benzoyldiazenyl]benzonitrile (pH and temperature not specified in the publication)
IC50: 0.00535 mM for N'-(4-methylphenyl)benzohydrazide (pH and temperature not specified in the publication); 0.00697 mM for phenyl[(E)-phenyldiazenyl]methanone (pH and temperature not specified in the publication); 0.00978 mM for 4-[(E)-benzoyldiazenyl]benzonitrile (pH and temperature not specified in the publication)
Names used: 15-lipoxygenase; 15-LOX

Kwon, H.J.; Kim, S.N.; Kim, Y.A.; Lee, Y.H. The contribution of arachidonate 15-lipoxygenase in tissue macrophages to adipose tissue remodeling (2016), Cell Death Dis., 7, e2285 .
Organisms: Mus musculus
Protein: Alox15 (P39654)
Natural substrates and products: arachidonate + O2 -> (5Z,8Z,11Z,13E)-(15S)-15-hydroperoxyicosa-5,8,11,13-tetraenoate
Function: physiological function (roles of arachidonate 15-lipoxygenase in the clearance of dying adipocytes by adipose tissue macrophages, the Alox15 activation in adipose tissue macrophages functions as a mechanism of non-inflammatory removal of dying adipocytes, overview. Alox15 is required for efferocytosis of apoptotic adipocytes by macrophages in vitro. Alox15 can generate peroxisome proliferatoractivated receptor gamma (PPARgamma) ligands, including 13-HODE and 9-HODE in macrophages after CL316243 treatment. Alox15 is required for differentiation of adipocyte progenitors in beta3-adrenergic stimulation-induced adipose tissue remodeling)
Source tissue: adipocyte; adipose tissue; macrophage
Names used: Alox15

Suardiaz, R.; Masgrau, L.; Lluch, J.M.; Gonzalez-Lafont, A. Regio- and stereospecificity in the oxygenation of arachidonic acid catalyzed by Leu597 mutants of rabbit 15-lipoxygenase a QM/MM study (2014), Chemphyschem, 15, 2303-2310 .
Organisms: Oryctolagus cuniculus
Protein: ALOX15 (P12530)
Reaction and mechanism: arachidonate + O2 = (5Z,8Z,11Z,13E)-(15S)-15-hydroperoxyicosa-5,8,11,13-tetraenoate (important role of Leu597 in the mechanism of lipoxygenases)
Natural substrates and products: arachidonate + O2 -> (5Z,8Z,11Z,13E)-(15S)-15-hydroperoxyicosa-5,8,11,13-tetraenoate (best substrate)
Function: quantum mechanics/molecular mechanics calculations with molecular dynamics simulations to study the addition of O2 to the pentadienyl radical of arachidonic acid catalyzed by the Leu597Val and Leu597Ala mutants of rabbit 15-lipoxygenase, detailed overview
Source tissue: reticulocyte
Variants: L597A (site-directed mutagenesis, regiospecificity favoring addition to C15 is sharper than that in the wild-type, but the stereochemistry is R. This is because the extra space created by the mutation to Ala is big enough for arachidonate to move so that it can adopt an alternative binding mode. The L597A mutant of 15r-LO works as an aspirin-acetylated cyclooxygenase-2, which synthesizes 15-(R)-hydroperoxyeicosatetraenoic acid); L597V (site-directed mutagenesis, the addition of O2 to C15 of arachidonate is the predominant path, although it reduces the C15/C11 product ratio by almost ten times with respect to the wild-type enzyme. The S stereochemistry is kept)
Names used: 15-lipoxygenase; 15-rLO; reticulocyte-type 15-LO-1

Suzuki, H.; Kayama, Y.; Sakamoto, M.; Iuchi, H.; Shimizu, I.; Yoshino, T.; Katoh, D.; Nagoshi, T.; Tojo, K.; Minamino, T.; Yoshimura, M.; Utsunomiya, K. Arachidonate 12/15-lipoxygenase-induced inflammation and oxidative stress are involved in the development of diabetic cardiomyopathy (2015), Diabetes, 64, 618-630 .
Organisms: Mus musculus, Mus musculus C57BL/6
Protein: Alox15 (P39654) [Mus musculus, Mus musculus C57BL/6]
Natural substrates and products: arachidonate + O2 -> (5Z,8Z,11Z,13E)-(15S)-15-hydroperoxyicosa-5,8,11,13-tetraenoate [Mus musculus, Mus musculus C57BL/6]
Inhibitors (-): cinnamyl-3,4-dihydroxy-cyanocinnamate [Mus musculus]
Function: malfunction (streptozotocin (STZ)-induced diabetic mice show upregulated expression of 12/15-LOX and inflammatory cytokines such as tumor necrosis factor (TNF)-alpha and nuclear factor (NF)-kappaB in diabetic hearts. Disruption of 12/15-LOX significantly improves STZ-induced cardiac dysfunction and fibrosis. Deletion of 12/15-LOX inhibits the increases of TNF-alpha and NF-kappaB as well as the production of STZ-induced reactive oxygen species in the heart. Administration of N-acetylcysteine in diabetic mice prevents STZ-induced cardiac fibrosis. Neonatal cultured cardiomyocytes exposed to high glucose conditions induce the expression of 12/15-LOX as well as TNF-alpha, NF-kappaB, and collagen markers. These increases are inhibited by treatment of the 12/15-LOX inhibitor. Disruption of 12/15-LOX reduces inflammation, oxidative stress, and fibrosis in the diabetic heart, thereby improving systolic dysfunction. Disruption of 12/15-LOX decreases cardiac inflammation induced by hyperglycemia) [Mus musculus]; metabolism (cardiac 12/15-LOX pathway induced by high glucose condition increases the expression of cardiac inflammation in vitro) [Mus musculus]; physiological function (cardiac 12/15-LOX-induced inflammation and oxidative stress are involved in the development of diabetic cardiomyopathy. 12/15-LOX induces cardiac oxidative stress in the diabetic heart) [Mus musculus]
Expression: up-regulated (expression of 12/15-LOX pathway is upregulated in the diabetic heart) [Mus musculus]
Source tissue: cardiomyocyte [Mus musculus]; heart (expression of 12/15-LOX pathway is upregulated in the diabetic heart) [Mus musculus]
Variants: generation of Alox15-deficient (12/15-LOX KO) mice [Mus musculus]
Application: medicine (the enzyme is a target in treatment of cardiomyopathy) [Mus musculus]
Names used: 12/15-LOX [Mus musculus]; Alox15 [Mus musculus]; arachidonate 12/15-lipoxygenase [Mus musculus]; cardiac 12/15-LOX [Mus musculus]

Tehrani, M.B.; Emami, S.; Asadi, M.; Saeedi, M.; Mirzahekmati, M.; Ebrahimi, S.M.; Mahdavi, M.; Nadri, H.; Moradi, A.; Moghadam, F.H.; Farzipour, S.; Vosooghi, M.; Foroumadi, A.; Shafiee, A. Imidazo[2,1-b]thiazole derivatives as new inhibitors of 15-lipoxygenase (2014), Eur. J. Med. Chem., 87, 759-764 .
Organisms: Homo sapiens
Protein: ALOX15 (P16050)
Inhibitors (-): 3-(4-bromophenyl)-6-(4-chlorophenyl)-N-(2,4,4-trimethylpentan-2-yl)imidazo[2,1-b][1,3]thiazol-5-amine; 3-(4-bromophenyl)-6-(4-chlorophenyl)-N-cyclohexylimidazo[2,1-b][1,3]thiazol-5-amine; 3-(4-bromophenyl)-N-cyclohexyl-6-(2-nitrophenyl)imidazo[2,1-b][1,3]thiazol-5-amine; 3-(4-methoxyphenyl)-6-phenyl-N-(2,4,4-trimethylpentan-2-yl)imidazo[2,1-b][1,3]thiazol-5-amine (protective activity of compound 5i against H2O2-induced cell death in differentiated PC12 cells); 6-(2-bromophenyl)-N-cyclohexyl-3-phenylimidazo[2,1-b][1,3]thiazol-5-amine; 6-(2-nitrophenyl)-3-phenyl-N-(2,4,4-trimethylpentan-2-yl)imidazo[2,1-b][1,3]thiazol-5-amine; 6-(4-nitrophenyl)-3-phenyl-N-(2,4,4-trimethylpentan-2-yl)imidazo[2,1-b][1,3]thiazol-5-amine; imidazo[2,1-b]thiazole derivatives as inhibitors of 15-lipoxygenase, synthesis and evaluation of series of 3,6-diphenylimidazo[2,1-b]thiazol-5-amine derivatives, docking study, overview; N-(tert-butyl)-3-phenyl-6-(p-tolyl)imidazo[2,1-b]thiazol-5-amine; N-(tert-butyl)-6-(4-chlorophenyl)-3-phenylimidazo[2,1-b]thiazol-5-amine; N-(tert-butyl)-6-(4-methoxyphenyl)-3-phenylimidazo[2,1-b]thiazol-5-amine; N-(tert-butyl)-6-(4-nitrophenyl)-3-phenylimidazo[2,1-b]thiazol-5-amine; N-cyclohexyl-6-(2-fluorophenyl)-3-phenylimidazo[2,1-b][1,3]thiazol-5-amine; N-cyclohexyl-6-(4-methoxyphenyl)-3-phenylimidazo[2,1-b][1,3]thiazol-5-amine; N-cyclohexyl-6-(4-nitrophenyl)-3-phenylimidazo[2,1-b][1,3]thiazol-5-amine; quercetin

Ivanov, I.; Kuhn, H.; Heydeck, D. Structural and functional biology of arachidonic acid 15-lipoxygenase-1 (ALOX15) (2015), Gene, 573, 1-32 .
Organisms: Homo sapiens, Mus musculus, Oryctolagus cuniculus, Rattus norvegicus
Protein: ALOX15 (P16050) [Homo sapiens]; Alox15 (P39654) [Mus musculus]; ALOX15 (P12530) [Oryctolagus cuniculus]; Alox15 (Q02759) [Rattus norvegicus]
Reaction and mechanism: arachidonate + O2 = (5Z,8Z,11Z,13E)-(15S)-15-hydroperoxyicosa-5,8,11,13-tetraenoate (the reaction proceeds via hydrogen abstraction, peroxide cleavage, radical rearrangement, and epoxide formation. To initiate the reaction the ferrous LOX is first activated by peroxide-dependent oxidation to a ferric form. The lipohydroperoxidase activity is initiatedwhen a lipid hydroperoxide (ROOH) is bound at the active site of the enzyme. The enzyme then catalyzes a homolytic cleavage of the hydroperoxy bond, which leads to the formation of an oxygen-centered alkoxy radical, a hydroxyl and oxidizes the ferrous iron to a ferric form. Then the enzyme binds a linoleic acid molecule (or an alterative reductant such as guaiacol) and releases a carbon-centered linoleic radical. This reaction reduces the ferric LOX back to its ferrous form to start the next catalytic cycle. The released radical intermediates may then initiate free radical secondary reactions leading to the formation of mixed oxygenated and non-oxygenated linoleic acid dimer) [Rattus norvegicus, Homo sapiens, Mus musculus, Oryctolagus cuniculus]
Natural substrates and products: arachidonate + O2 -> (5Z,8Z,11Z,13E)-(15S)-15-hydroperoxyicosa-5,8,11,13-tetraenoate [Rattus norvegicus, Homo sapiens, Mus musculus, Oryctolagus cuniculus]; the major reaction products are identified as(8S,15S,5Z,9E,11Z,13E)-8,15-dihydroperoxy-5,9,11,13-eicosatetraenoic acid (8S,15S-DiHpETE) and (5S,15S,6E,8Z,11Z,13E)-5,15-dihydroperoxy-6,8,11,13-eicosatetraenoic acid (5S,15S-DiHPETE) and the stereochemistry of the reaction is compatible with an inverse substrate orientation [Rattus norvegicus, Mus musculus, Oryctolagus cuniculus]; the major reaction products are identified as(8S,15S,5Z,9E,11Z,13E)-8,15-dihydroperoxy-5,9,11,13-eicosatetraenoic acid (8S,15S-DiHpETE) and (5S,15S,6E,8Z,11Z,13E)-5,15-dihydroperoxy-6,8,11,13-eicosatetraenoic acid (5S,15S-DiHPETE) and the stereochemistry of the reaction is compatible with an inverse substrate orientation. Intraenzyme oxygen movement [Homo sapiens]
Substrates and products: 1-palmitoyl-2-arachidonyl phosphatidyl choline + O2 -> 15S-HpETE + ? [Oryctolagus cuniculus]; 1-palmitoyl-2-docosahexaenoyl phosphatidyl choline + O2 -> 17S-HpDHE + ? [Oryctolagus cuniculus]; 1-palmitoyl-2-eicosapentaenoyl phosphatidyl choline + O2 -> 15S-HpEPE + ? [Oryctolagus cuniculus]; 1-palmitoyl-2-linoleoyl phosphatidyl choline + O2 -> 13S-HpODE + ? [Oryctolagus cuniculus]; 1-stearoyl-2-arachidonoyl glycerol + O2 -> 15-HETE + ? [Oryctolagus cuniculus]; 1-stearoyl-2-linoleoyl glycerol + O2 -> 13S-HPODE + ? [Oryctolagus cuniculus]; cholesteryl arachidonate + O2 -> 15S-HpETE + ? [Oryctolagus cuniculus]; cholesteryl linoleate + O2 -> 13S-HpODE + ? [Oryctolagus cuniculus]; cholesteryl linolenate + O2 -> 13S-HpOTE + ? [Oryctolagus cuniculus]; enzyme substrate specificity, overview. The ALOX15 enzyme activity is not restricted to free polyenoic fatty acids since phospholipids and even biomembranes and lipoproteins are suitable ALOX15 substrates. The ALOX15 orthologue is capable of converting hydroperoxy fatty acids to epoxy leukotrienes. Molecular docking studies of a phospholipid molecule at the active site of rabbit ALOX15. Product specificity with polyenoic acids and with complex substrates, and alteration of product specificity by substrate modification. Intraenzyme oxygen movement [Oryctolagus cuniculus]; enzyme substrate specificity, overview. The ALOX15 enzyme activity is not restricted to free polyenoic fatty acids since phospholipids and even biomembranes and lipoproteins are suitable ALOX15 substrates. The ALOX15 orthologue is capable of converting hydroperoxy fatty acids to epoxy leukotrienes. Product specificity with polyenoic acids and with complex substrates, and alteration of product specificity by substrate modification [Homo sapiens]; enzyme substrate specificity, overview. The ALOX15 enzyme activity is not restricted to free polyenoic fatty acids since phospholipids and even biomembranes and lipoproteins are suitable ALOX15 substrates. The ALOX15 orthologue is capable of converting hydroperoxy fatty acids to epoxy leukotrienes. Product specificity with polyenoic acids and with complex substrates, and alteration of product specificity by substrate modification. Intraenzyme oxygen movement [Rattus norvegicus, Mus musculus]
Metals and ions: Fe2+ (enzyme-bound, required for catalysis) [Rattus norvegicus, Homo sapiens, Mus musculus, Oryctolagus cuniculus]
Activators (+): ALOX15 is usually present as catalytically silent ferrous enzyme. To initiate fatty acid oxygenation, the enzyme must first be oxidized to a ferric form capable of initiating hydrogen abstraction. Unfortunately, single activation of the enzyme is not sufficient to keep it running, since during catalysis small quantities of radical intermediates might escape from the active site leaving the enzyme in an inactive ferrous (Fe2+) form. To keep the reaction at quasistationary levels, repeated enzyme activation is required and the primary oxygenation products appear to serve as enzyme activators. In this sense, the LOX exhibits autocatalytic properties [Rattus norvegicus, Homo sapiens, Mus musculus]; ALOX15 is usually present as catalytically silent ferrous enzyme. To initiate fatty acid oxygenation, the enzyme must first be oxidized to a ferric form capable of initiating hydrogen abstraction. Unfortunately, single activation of the enzyme is not sufficient to keep it running, since during catalysis small quantities of radical intermediates might escape from the active site leaving the enzyme in an inactive ferrous (Fe2+) form. To keep the reaction at quasistationary levels, repeated enzyme activation is required and the primary oxygenation products appear to serve as enzyme activators. In this sense, the LOX exhibits autocatalytic properties. Studying the oxygenation of 15S-HETE by pure rabbit ALOX15, it is found that the corresponding oxygenation product(s) does not activate the enzyme, while molecular dioxygen serves not only as a lipoxygenase substrate, but also impacts peroxide-dependent enzyme activation [Oryctolagus cuniculus]
Inhibitors (-): AA-861 [Homo sapiens, Mus musculus, Oryctolagus cuniculus, Rattus norvegicus]; baicalein [Homo sapiens, Mus musculus, Oryctolagus cuniculus, Rattus norvegicus]; CDC (CAS-No. 132465-11-3) [Homo sapiens, Mus musculus, Oryctolagus cuniculus, Rattus norvegicus]; gallic acid [Homo sapiens, Mus musculus, Oryctolagus cuniculus, Rattus norvegicus]; certain oxazole-4-carbonitrile based LOX inhibitors share a high inhibitory potency for human and mouse ALOX15 but hardly inhibit other mammalian LOX-isoforms [Homo sapiens, Mus musculus, Oryctolagus cuniculus, Rattus norvegicus]; nordihydroguaiaretic acid [Homo sapiens, Mus musculus, Oryctolagus cuniculus, Rattus norvegicus]; PD146176 [Homo sapiens, Mus musculus, Oryctolagus cuniculus, Rattus norvegicus]
Function: evolution (LOX isozymes and classification systems, overview) [Rattus norvegicus, Homo sapiens, Mus musculus, Oryctolagus cuniculus]; physiological function (lipoxygenases (LOX) form a family of lipid peroxidizing enzymes, which are implicated in a number of physiological processes and in the pathogenesis of inflammatory, hyperproliferative and neurodegenerative diseases. Physiological roles of ALOX15, detailed overview) [Rattus norvegicus, Homo sapiens, Mus musculus, Oryctolagus cuniculus]
Source tissue: airway epithelial cell [Homo sapiens]; brain [Homo sapiens]; eosinophil [Homo sapiens]; erythrocyte (immature) [Homo sapiens]; leukocyte [Homo sapiens]; macrophage (alveolar) [Homo sapiens]; macrophage (high level expression in peritoneal macrophages, while murine peripheral monocytes, alveolar macrophages and bone marrow-derived macrophages express alox15 only at low levels) [Mus musculus]; tissue specific expression of ALOX15 and transcriptional expression regulation, overview [Rattus norvegicus, Mus musculus, Oryctolagus cuniculus]; tissue specific expression of ALOX15 and transcriptional expression regulation, overview. In humans ALOX15 is constitutively expressed at high levels in immature red blood cells, in eosinophils and in airway epithelial cells. Human peripheral blood monocytes do not express ALOX15 [Homo sapiens]; uterus [Homo sapiens]; vascular cell [Homo sapiens]
Variants: Q548L (site-directed mutagenesis, the mutation disrupts the hydrogen bond network inducing a loss in catalytic activity suggesting that this mutation might alter the structure of the iron cluster) [Oryctolagus cuniculus]
Subunits: x * 75000 [Homo sapiens]; mammalian ALOX15 enzyme structure comparisons, overview [Rattus norvegicus, Mus musculus]; mammalian ALOX15 enzyme structure comparisons, overview. The enzyme contains 11 cysteine residues but no disulfide bridge [Homo sapiens]; mammalian ALOX15 enzyme structure comparisons, overview. The single polypeptide chain of rabbit ALOX15 folds into a two-domain structure: a small N-terminal beta-barrel domain and a larger mostly helical catalytic domain. The small N-terminal domain comprises 110 amino acids and is composed of 8 beta-sheets. The C-terminal catalytic domain of ALOX15 (residues 114-663) consists of 21 helices, which are interrupted by a small beta-sheet subdomain. In the crystal structure of the rabbit ALOX15-inhibitor complex (PDB ID 2P0M) the enzyme is present as protein dimer, in which the hydrophobic Leu179, Leu183, Leu188, and Leu192 form a cluster, which resembles a leucine-zipper like motif [Oryctolagus cuniculus]
Molecular weight: 75000 Da [Homo sapiens]
pI: 5.5 [Oryctolagus cuniculus]
Stability: purified rabbit ALOX15 is surprisingly stable when digested with proteases in vitro. Even long-term incubations (up to two hours) of purified rabbit ALOX15 with 0.5% trypsin does only lead to minor impairment of the catalytic activity with absolute conservation of the product specificity [Oryctolagus cuniculus]
Crystal structure: X-ray diffraction crystal structure determination and analysis at 2.4 A resolution [Oryctolagus cuniculus]
Names used: Alox15 [Rattus norvegicus, Homo sapiens, Mus musculus, Oryctolagus cuniculus]; arachidonic acid 15-lipoxygenase-1 [Rattus norvegicus, Homo sapiens, Mus musculus, Oryctolagus cuniculus]

Kundumani-Sridharan, V.; Dyukova, E.; Hansen, D.E.; Rao, G.N. 12/15-Lipoxygenase mediates high-fat diet-induced endothelial tight junction disruption and monocyte transmigration a new role for 15(S)-hydroxyeicosatetraenoic acid in endothelial cell dysfunction (2013), J. Biol. Chem., 288, 15830-15842 .
Organisms: Mus musculus, Mus musculus C57BL/6
Protein: Alox15 (P39654) [Mus musculus, Mus musculus C57BL/6]
Natural substrates and products: arachidonate + O2 -> (5Z,8Z,11Z,13E)-(15S)-15-hydroperoxyicosa-5,8,11,13-tetraenoate [Mus musculus, Mus musculus C57BL/6]
Substrates and products: arachidonate + O2 -> (5Z,8Z,11Z,13E)-(15S)-15-hydroperoxyicosa-5,8,11,13-tetraenoate [Mus musculus, Mus musculus C57BL/6]
Function: malfunction deletion of 12/15-LO negates endothelial tight junctions disruption and monocyte adhesion caused by the high-fat diet [Mus musculus]; physiological function 12/15-lipoxygenase plays a role in atherosclerosis. 15(S)-hydroxyeicosatetraenoic acid (15(S)-HETE), the major 12/15-LO metabolite of arachidonic acid, induces endothelial barrier permeability via Src and Pyk2-dependent zonula occluden (ZO)-2 tyrosine phosphorylation and its dissociation from the tight junction complexes. 15(S)-HETE also stimulates macrophage adhesion to the endothelial monolayer in Src and Pyk2-dependent manner. Exposure of arteries from wild-type mice to arachidonate or 15(S)-HETE leads to Src-Pyk2-dependent ZO-2 tyrosine phosphorylation, tight junction disruption, and macrophage adhesion, whereas the arteries from 12/15-LO knock-out mice are protected from these effects of arachidonate. Feeding wild-type mice with a high-fat diet induces the expression of 12/15-LO in the arteries leading to tight junction disruption and macrophage adhesion, and deletion of the 12/15-LO gene disallows these effects. 15(S)-HETE-induced endothelial tight junctions disruption promotes monocyte transmigration, 15(S)-HETE induces the dislocation of both claudin-1 and claudin-5 from ZO-2, that participates in tight junctions [Mus musculus]
Source tissue: aorta [Mus musculus]; artery [Mus musculus]; endothelium [Mus musculus]; monocyte [Mus musculus]; vascular smooth muscle cell [Mus musculus]
Names used: 12/15-lipoxygenase [Mus musculus]; 12/15-LO [Mus musculus]

Chen, Y.; Peng, C.; Abraham, S.A.; Shan, Y.; Guo, Z.; Desouza, N.; Cheloni, G.; Li, D.; Holyoake, T.L.; Li, S. Arachidonate 15-lipoxygenase is required for chronic myeloid leukemia stem cell survival (2014), J. Clin. Invest., 124, 3847-3862 .
Organisms: Mus musculus
Protein: Alox15 (P39654)
Natural substrates and products: arachidonate + O2 -> (5Z,8Z,11Z,13E)-(15S)-15-hydroperoxyicosa-5,8,11,13-tetraenoate (best substrate)
Inhibitors (-): PD146176
Function: malfunction (Alox15 deletion impaired LSC function by affecting cell division and apoptosis, leading to an eventual depletion of leukemia stem cells. Chemical inhibition of enzyme 15-LO function impairs leukemia stem cell function and attenuates chronic myeloid leukemia in mice. The defective chronic myeloid leukemia phenotype in Alox15-deficient animals is rescued by depleting the gene encoding P-selectin, which is upregulated in Alox15-deficient animals. Both deletion and overexpression of P-selectin affects the survival of leukemia stem cells. Loss of Alox15 causes a functional defect in leukemia stem cells); physiological function (arachidonate 15-lipoxygenase is required for chronic myeloid leukemia stem cell survival in a murine model of BCR-ABLinduced chronic myeloid leukemia, in the absence of Alox15, BCRABL is unable to induce CML in mice)
Source tissue: leukemic stem cell
Application: medicine (gene ALOX15 has potential as a therapeutic target for eradicating leukemia stem cells in chronic myeloid leukemia)
Names used: 15-LO; Alox15

Sun, L.; Xu, Y.W.; Han, J.; Liang, H.; Wang, N.; Cheng, Y. 12/15-Lipoxygenase metabolites of arachidonic acid activate PPARgamma a possible neuroprotective effect in ischemic brain (2015), J. Lipid Res., 56, 502-514 .
Organisms: Rattus norvegicus, Rattus norvegicus Sprague-Dawley
Protein: Alox15 (Q02759) [Rattus norvegicus, Rattus norvegicus Sprague-Dawley]
Natural substrates and products: arachidonate + O2 -> (5Z,8Z,11Z,13E)-(15S)-15-hydroperoxyicosa-5,8,11,13-tetraenoate [Rattus norvegicus, Rattus norvegicus Sprague-Dawley]; in the brain, the principal 12/15-LOX metabolites of arachidonate are (5Z,8Z,10E,14Z)-(12S)-12-hydroperoxyicosa-5,8,10,14-tetraenoate, cf. EC 1.13.11.31, and (5Z,8Z,11Z,13E)-(15S)-15-hydroperoxyicosa-5,8,11,13-tetraenoate [Rattus norvegicus, Rattus norvegicus Sprague-Dawley]
Function: physiological function (12/15-lipoxygenase metabolites of arachidonic acid activate PPARgamma, involvement of 12(S)- and 15(S)-hydroperoxyicosatetraenoate in the regulation of PPARgamma following cerebral ischemia and effects on ischemia-induced inflammatory response. 12(S)-HETE and 15(S)-HETE elicit neuroprotection in rats exposed to focal ischemia. PPARgamma is a member of the nuclear hormone receptorfamily of ligand-dependent transcription factors. PPARgamma regulates genes that are implicated in adipocyte differentiation, lipid and glucose metabolism, and insulin sensitivity) [Rattus norvegicus]
Source tissue: brain (increased expression of 12/15-LOX, predominantly in neurons, and elevated production of 12(S)-hydroperoxyicosatetraenoate and 15(S)-hydroperoxyicosatetraenoate in ischemic brain) [Rattus norvegicus]; neuron (primary cortical neurons, increased expression of 12/15-LOX, predominantly in neurons, and elevated production of 12(S)-hydroperoxyicosatetraenoate and 15(S)-hydroperoxyicosatetraenoate in ischemic brain) [Rattus norvegicus]
Names used: 12/15-lipoxygenase [Rattus norvegicus]; 12/15-LOX [Rattus norvegicus]

Adel, S.; Karst, F.; Gonzalez-Lafont, A.; Pekarova, M.; Saura, P.; Masgrau, L.; Lluch, J.M.; Stehling, S.; Horn, T.; Kuhn, H.; Heydeck, D. Evolutionary alteration of ALOX15 specificity optimizes the biosynthesis of antiinflammatory and proresolving lipoxins (2016), Proc. Natl. Acad. Sci. USA, 113, E4266-E4275 .
Organisms: Homo sapiens, Homo sapiens neanderthalensis, Homo sapiens subsp. 'Denisova', Pan paniscus, Macaca mulatta, Nomascus leucogenys, Oryctolagus cuniculus, Pan troglodytes, Papio anubis, Pongo abelii, Pongo pygmaeus
Protein: ALOX15 (P16050) [Homo sapiens]; ALOX15 (F7EPQ4) [Macaca mulatta]; ALOX15 (G1S6D2) [Nomascus leucogenys]; ALOX15 (P12530) [Oryctolagus cuniculus]; H2QBX9 [Pan troglodytes]; A0A096P2G1 [Papio anubis]; ALOX15 (Q5RBE8) [Pongo abelii, Pongo pygmaeus]
Natural substrates and products: arachidonate + O2 -> (5Z,8Z,11Z,13E)-(15S)-15-hydroperoxyicosa-5,8,11,13-tetraenoate [Homo sapiens, Pan paniscus, Oryctolagus cuniculus, Nomascus leucogenys, Pan troglodytes, Pongo pygmaeus, Papio anubis, Macaca mulatta, Pongo abelii, Homo sapiens neanderthalensis, Homo sapiens subsp. 'Denisova']; 15-lipoxygenating ALOX15 orthologs exhibit significantly higher lipoxin-synthesizing capacities than 12-lipoxygenating. Product pattern of primate ALOX15 orthologues, overview [Pan paniscus, Macaca mulatta, Pongo abelii, Homo sapiens neanderthalensis, Homo sapiens subsp. 'Denisova']; 15-lipoxygenating ALOX15 orthologs exhibit significantly higher lipoxin-synthesizing capacities than 12-lipoxygenating. Product pattern of primate ALOX15 orthologues, overview. The wild-type animal produces 14% 12-hydroperoxyicosatetraenoate and 86% 15-hydroperoxyicosatetraenoate [Pongo pygmaeus]; 15-lipoxygenating ALOX15 orthologs exhibit significantly higher lipoxin-synthesizing capacities than 12-lipoxygenating. Product pattern of primate ALOX15 orthologues, overview. The wild-type animal produces 20% 12-hydroperoxyicosatetraenoate and 80% 15-hydroperoxyicosatetraenoate with 135% overall activity compared to the human enzyme activity [Pan troglodytes]; 15-lipoxygenating ALOX15 orthologs exhibit significantly higher lipoxin-synthesizing capacities than 12-lipoxygenating. Product pattern of primate ALOX15 orthologues, overview. The wild-type animal produces 54% 12-hydroperoxyicosatetraenoate and 46% 15-hydroperoxyicosatetraenoate with 76% overall activity compared to the human enzyme activity [Nomascus leucogenys]; 15-lipoxygenating ALOX15 orthologs exhibit significantly higher lipoxin-synthesizing capacities than 12-lipoxygenating. Product pattern of primate ALOX15 orthologues, overview. The wild-type animal produces 78% 12-hydroperoxyicosatetraenoate and 22% 15-hydroperoxyicosatetraenoate with 37% overall activity compared to the human enzyme activity [Papio anubis]; 15-lipoxygenating ALOX15 orthologs exhibit significantly higher lipoxin-synthesizing capacities than 12-lipoxygenating. Product pattern of primate ALOX15 orthologues, overview. The wild-type subject produces 21% 12-hydroperoxyicosatetraenoate and 79% 15-hydroperoxyicosatetraenoate [Homo sapiens]; 15-lipoxygenating ALOX15 orthologs exhibit significantly higher lipoxin-synthesizing capacities than 12-lipoxygenating. The wild-type animal produces 3% 12-hydroperoxyicosatetraenoate and 97% 15-hydroperoxyicosatetraenoate [Oryctolagus cuniculus]
Substrates and products: prediction of reaction specificity of mammalian ALOX15 orthologues, and reaction specificity of ALOX15 orthologues during late primate evolution [Homo sapiens, Pan paniscus, Oryctolagus cuniculus, Nomascus leucogenys, Pan troglodytes, Pongo pygmaeus, Papio anubis, Macaca mulatta, Pongo abelii, Homo sapiens neanderthalensis, Homo sapiens subsp. 'Denisova']
Function: evolution (mammals (mice, rats, pigs) express 12-lipoxygenating ALOX15 orthologues. 15-lipoxygenating isoforms are found in primates (orangutans, humans), suggesting an evolution of ALOX15 specificity. Other primates (baboons, rhesus monkeys) express 12-lipoxygenating enzymes. Gibbons, which are flanked in evolution by rhesus monkeys (12-lipoxygenating ALOX15) and orangutans (15-lipoxygenating ALOX15), express an ALOX15 ortholog with pronounced dual specificity, an evolution of ALOX15 specificity, which is aimed at optimizing the biosynthetic capacity for antiinflammatory and proresolving lipoxins. Phylogenetic analysis) [Homo sapiens, Pan paniscus, Oryctolagus cuniculus, Nomascus leucogenys, Pan troglodytes, Pongo pygmaeus, Papio anubis, Macaca mulatta, Pongo abelii, Homo sapiens neanderthalensis, Homo sapiens subsp. 'Denisova']; molecular dynamics simulations and quantum mechanics/molecular mechanics calculations [Homo sapiens, Pan paniscus, Oryctolagus cuniculus, Nomascus leucogenys, Pan troglodytes, Pongo pygmaeus, Papio anubis, Macaca mulatta, Pongo abelii, Homo sapiens neanderthalensis, Homo sapiens subsp. 'Denisova']; physiological function (ALOX15-encoded 12/15-lipoxygenase orthologs are implicated in maturational degradation of intracellular organelles and in the biosynthesis of antiinflammatory and proresolving eicosanoids) [Homo sapiens, Pan paniscus, Oryctolagus cuniculus, Nomascus leucogenys, Pan troglodytes, Pongo pygmaeus, Papio anubis, Macaca mulatta, Pongo abelii, Homo sapiens neanderthalensis, Homo sapiens subsp. 'Denisova']
Variants: I417A (naturally occuring mutation, the mutant produces 82% 12-hydroperoxyicosatetraenoate and 18% 15-hydroperoxyicosatetraenoate, in contrast to the wild-type, that produces 14% 12-hydroperoxyicosatetraenoate and 86% 15-hydroperoxyicosatetraenoate) [Pongo pygmaeus]; I417A (naturally occuring mutation, the mutant produces 94% 12-hydroperoxyicosatetraenoate and 6% 15-hydroperoxyicosatetraenoate, in contrast to the wild-type, that produces 15% 12-hydroperoxyicosatetraenoate and 85% 15-hydroperoxyicosatetraenoate) [Homo sapiens]; I418A (naturally occuring mutation, the mutant produces 92% 12-hydroperoxyicosatetraenoate and 8% 15-hydroperoxyicosatetraenoate, in contrast to the wild-type, that produces 3% 12-hydroperoxyicosatetraenoate and 97% 15-hydroperoxyicosatetraenoate) [Oryctolagus cuniculus]; I418A (naturally occuring mutation, the mutant produces exclusively 12-hydroperoxyicosatetraenoate and almost no 15-hydroperoxyicosatetraenoate, in contrast to the wild-type, that produces about equal amounts of both) [Nomascus leucogenys]; I418F (naturally occuring mutation, the mutant produces more 15-hydroperoxyicosatetraenoate compared to 12-hydroperoxyicosatetraenoate, in contrast to the wild-type, that produces about equal amounts of both) [Nomascus leucogenys]; I419A (naturally occuring mutation, the mutant produces exclusively 12-hydroperoxyicosatetraenoate and almost no 15-hydroperoxyicosatetraenoate, in contrast to the wild-type, that produces about 80% 15-hydroperoxyicosatetraenoate) [Pan troglodytes]; M419T (naturally occuring mutation, the mutant produces more 12-hydroperoxyicosatetraenoate compared to 15-hydroperoxyicosatetraenoate, incontrast to the wild-type, inversed substrate specificity) [Homo sapiens]; T594V (naturally occuring mutation, the mutant produces more 12-hydroperoxyicosatetraenoate compared to 15-hydroperoxyicosatetraenoate, incontrast to the wild-type, inversed substrate specificity) [Homo sapiens]
Cloning: sequence comparisons and phylogenetic analysis [Homo sapiens, Pan paniscus, Oryctolagus cuniculus, Nomascus leucogenys, Pan troglodytes, Pongo pygmaeus, Papio anubis, Macaca mulatta, Pongo abelii]
Names used: 12/15-lipoxygenase [Homo sapiens, Pan paniscus, Oryctolagus cuniculus, Nomascus leucogenys, Pan troglodytes, Pongo pygmaeus, Papio anubis, Macaca mulatta, Pongo abelii, Homo sapiens neanderthalensis, Homo sapiens subsp. 'Denisova']; Alox15 [Homo sapiens, Pan paniscus, Oryctolagus cuniculus, Nomascus leucogenys, Pan troglodytes, Pongo pygmaeus, Papio anubis, Macaca mulatta, Pongo abelii, Homo sapiens neanderthalensis, Homo sapiens subsp. 'Denisova']